# 3-Dehydroecdysone + NADH + H+ <=> 3-Epiecdysone + NAD+
KEGG reaction R08140

Equation
3-Dehydroecdysone + NADH + H+ <=> 3-Epiecdysone + NAD+

Compounds
  NAD+ (C00003, C21H28N7O14P2)
  NADH (C00004, C21H29N7O14P2)
  H+ (C00080, H)
  3-Dehydroecdysone (C02513, C27H42O6)
  3-Epiecdysone (C16496, C27H44O6)

Substrate-product pairs
  NAD+ / NADH (RC00001)
  3-Dehydroecdysone / 3-Epiecdysone (RC00154)

Pathways
  Insect hormone biosynthesis (map00981)

Enzymes
  (EC 1.1.1.-)

Comment
  3-dehydroecdysone 3alpha-reductase

References
  Takeuchi H et al. Regulation of ecdysteroid signalling during Drosophila development: identification, characterization and modelling of ecdysone oxidase, an enzyme involved in control of ligand concentration. Biochem J 389:637-45 (2005) PMID:15813704
